MicroRNAs: The Link between the Metabolic Syndrome and Oncogenesis
MicroRNAs: The Link between the Metabolic Syndrome and Oncogenesis. Adriana Fodor, et al. Int J Mol Sci. 2021 Jun;22(12):6337. PMC8231835, F1

Signaling pathways and the corresponding miRs implicated in MetS- associated cancer. Several miRs are deregulated in both MetS/obesity and various types of cancers. Mir-21 is regulated by B-catenin via STAT3 and plays a role in oncogenesis and cancer progression through its direct targets TIMP3, which modulates matrix MMP activity and the PTEN/PI3K/AKT signaling pathway. PI3K/AKT represents the prevalent pathway implicated in carcinogenesis and MetS/obesity. The Mir221/222 cluster is implicated in both IR and cancer via CAV1, a key regulator for cell proliferation, apoptosis, migration, and metastasis. Other pathways implicated in cancer initiation and progression are: NOTCH-induced EMT, HMGA2, SOX2, c-Myc. TAM—tumor associated macrophages, MMP—matrix metalloproteinases, EMT—epithelial–mesenchymal transition, ECM–extracellular matrix, STAT3—signal transducer and activator of transcription 3, TIMP3—tissue inhibitor of metalloproteinase 3, PPAR-γ—peroxisome proliferator-activated receptor gamma, PTEN–phosphatase and tensin homolog, PI3K—phosphoinositide 3-kinase, AKT—protein kinase B, mTor—mammalian target of rapamycin, PPAR-α—Peroxisome proliferator activated receptor alpha, HMGA2—high mobility group AT-hook 2, SRC—Proto-oncogene tyrosine-protein kinase Src, SOX2—SRY-Box transcription factor 2, c-Myc—Cellular myelocytomatosis oncogene, CAV1—Caveolin 1.

Automatic matches of the figure's words to Homo sapiens gene names (unchecked): CTNNB1, STAT3, CTBP1, TIMP3, PTEN, FOXP4, HMGA2, SRC, SOX2, CAV1
Automatic matches of the figure's words to Mus musculus gene names (unchecked): Ctnnb1, Stat3, Ctbp1, Timp3, Pten, Foxp4, Hmga2, Src, Sox2, Cav1
